Automatic matches of the figure's words to Homo sapiens gene names (unchecked): RAB24, ACTC1, ACTB, RAB25, RAB39A, RAB20, RAB23, ACTA2, ACTG2, RAB37, RAB3C, RAB8B, RABL3, RAB42, RAB6B, RAB39B, RAB4B, RAB14, RAB6A, ACTG1, RAB5A, RAB5B, RAB22A, RAB13, ACTA1, RAB40A, RAB1B, RAB33B, RAB34, RAB6C, RAB2B, RAB7B, RAB43, RAB41, PDCD6IP, RAB21, RAB38, RAB30, RAB40AL, RAB9B, RAB32, RAB35, RAB31, RABL2B, RABL2A, RAB11A, RAB29, RAB11B, RAB27A, RAB27B, RAB26, RAB7A, RAB2A, RAB3A, RAB3B, RAB4A, RAB1A, RAB33A, RAB15, RAB40C, TSG101, RAB8A, RAB40B, RAB10, RAB5C, RAB17, RAB19, RAB12, RAB18, IFT22, RAB44, RAB3D, RAB28, RAB36, RAB9A

Caption: Extracellular vesicles (EVs) originate through different mechanisms. A) Microvesicles (100–1500 nm) are formed by the outward budding and fission of plasma membrane lipid microdomains (highlighted blue), controlled by regulatory proteins and cytoskeletal elements (highlighted red) that coordinate membrane curvature at ceramide-enriched domains, resulting in vesicular protrusion and budding. Not all plasma-membrane proteins are incorporated into the shed vesicles, although the topology of membrane proteins remains intact. Microvesicles are enriched in some lipids such as cholesterol, whereas phosphatidylserine is relocated to the outer membrane leaflet specifically at sites of microvesicle shedding. Mechanisms involved in the formation and release of microvesicles is still being investigated. B) Exosomes (30–150 nm) initiate as intraluminal vesicles during endosomal maturation from the late endosome (multivesicular bodies [MVBs]). Following the ubiquitin-dependent interactions with ESCRT complexes, MVBs are sorted for lysosomal degradation. Alternatively, ALIX interacts with MVB cargo, preventing lysosomal degradation and facilitating an ubiquitin-independent pathway. Rab GTPases and various other components regulate MVB sorting to the plasma membrane with which the MVB fuse and are released as exosomes. Adapted from Nawaz et al. [] with permission.
Paper: Extracellular Vesicles in the Intrauterine Environment: Challenges and Potential Functions. Hong P.T. Nguyen, et al. Biol Reprod. 2016 Nov;95(5):109. PMC5333933, F1
Pathway figure: Extracellular vesicles (EVs) originate through different mechanisms
